Cmtm7 mouse PMID:32022930
Organism: Mus musculus
Type: Gene Ontology causal activity model
Gene products: Cmtm7

Steps, upstream to downstream:
1. activity of Cmtm7 [mutant phenotype: PMID 32022930]
   is causally upstream of or within protein phosphorylation [mutant phenotype: PMID 32022930]

2. activity of Cmtm7 [mutant phenotype: PMID 32022930]
   is causally upstream of or within step 3 (B cell activation) [mutant phenotype: PMID 32022930]

3. B cell activation
   happens during: response to lipopolysaccharide [PMID 32022930]

4. activity of Cmtm7 [mutant phenotype: PMID 32022930]
   is causally upstream of or within inflammatory response to antigenic stimulus [mutant phenotype: PMID 32022930]

5. activity of Cmtm7 [mutant phenotype: PMID 32022930]
   is causally upstream of or within toll-like receptor signaling pathway [mutant phenotype: PMID 32022930]

6. activity of Cmtm7 [mutant phenotype: PMID 32022930]
   is causally upstream of or within step 7 (positive regulation of p38MAPK cascade) [mutant phenotype: PMID 32022930]

7. positive regulation of p38MAPK cascade
   occurs in: B-1 B cell [PMID 32022930]

8. activity of Cmtm7 [mutant phenotype: PMID 32022930]
   is causally upstream of or within plasma cell differentiation [mutant phenotype: PMID 32022930]

9. activity of Cmtm7 [mutant phenotype: PMID 32022930]
   is causally upstream of or within interleukin-10 production [mutant phenotype: PMID 32022930]

10. activity of Cmtm7 [mutant phenotype: PMID 32022930]
   is causally upstream of or within gene expression [mutant phenotype: PMID 32022930]